MNXR146613: Phosphotyrosine exchange

Reaction: O(4)-phosphonatotyrosine(2-) [side 1] = O(4)-phosphonatotyrosine(2-) [side 2]
Mass and charge balanced. Transport between compartments.
Compounds:
- O(4)-phosphonatotyrosine(2-) (MNXM734272; chebi:74955), C9H10NO6P, charge -2, SMILES [NH3+]C(CC1=CC=C(OP(=O)([O-])[O-])C=C1)C(=O)[O-]

The same reaction in each source database:
- BiGG EX_tyrp_e (Phosphotyrosine exchange): Phosphotyrosine [model boundary] = Phosphotyrosine [extracellular]
- BiGG TYRPtex (Phopho-L-tyrosine transport via diffusion (extracellular to periplasm)): Phosphotyrosine [periplasm] = Phosphotyrosine [extracellular]
